Reaction: dehydroepiandrosterone 3-sulfate [side 1] = dehydroepiandrosterone 3-sulfate [side 2]
Mass and charge balanced. Transport between compartments.
Compounds:
- dehydroepiandrosterone 3-sulfate (MNXM736990; chebi:57905), C19H27O5S, charge -1, SMILES C[C@]12CC[C@H](OS(=O)(=O)[O-])CC1=CC[C@@H]1[C@@H]2CC[C@]2(C)C(=O)CC[C@@H]12

The same reaction in each source database:
- BiGG: Dehydroepiandrosterone sulfate [cytosol] = Dehydroepiandrosterone sulfate [endoplasmic reticulum]
- BiGG: Dehydroepiandrosterone sulfate [model boundary] = Dehydroepiandrosterone sulfate [extracellular]
- BiGG: Dehydroepiandrosterone sulfate [cytosol] = Dehydroepiandrosterone sulfate [extracellular]
- Rhea: dehydroepiandrosterone 3-sulfate(out) = dehydroepiandrosterone 3-sulfate(in)
- SABIO-RK: 3beta-Hydroxyandrost-5-en-17-one 3-sulfate [inside] <=> 3beta-Hydroxyandrost-5-en-17-one 3-sulfate [outside]
- VMH: 3beta-hydroxyandrost-5-en-17-one 3-sulfate(1-) [endoplasmic reticulum] => 3beta-hydroxyandrost-5-en-17-one 3-sulfate(1-) [cytosol]
- VMH: 3beta-hydroxyandrost-5-en-17-one 3-sulfate(1-) [extracellular] => 3beta-hydroxyandrost-5-en-17-one 3-sulfate(1-) [cytosol]

Names: Dheas intracellular transport; Dehydroepiandrosterone sulfate exchange; Organic anion transporter 5 Utilized transport

Source identifiers: BiGG DHEAStr, BiGG EX_dheas_e, BiGG r2343, Rhea 71839, SABIO-RK 14932, VMH DHEAStr, VMH r2343
MetaNetX MNXR172737
